trichothecene biosynthetic gene cluster (FunBGCs FBGC00101)

Organism: Fusarium aff. graminearum CBS 139514
Core enzymes: TC (Tri5)

Genes, in cluster order
- Tri8 (ANO39704.1; 445 aa, -): esterase Tri8
- Tri3 (ANO39701.1; 511 aa, +): acetyltransferase Tri3
- Tri4 (ANO39703.1; 520 aa, -): cytochrome P450 monooxygenase Tri4
- Tri6 (ANO39708.1; 218 aa, +): transcription factor Tri6
- Tri5 (ANO39706.1; 375 aa, +): terpene synthase Tri5
- Tri10 (ANO39705.1; 420 aa, +): transcription factor Tri10
- Tri9 (ANO39709.1; 43 aa, -): hypothetical protein Tri9
- Tri11 (ANO39702.1; 492 aa, -): cytochrome P450 monooxygenase Tri11
- Tri12 (ANO39700.1; 623 aa, -): major facilitator superfamily transporter Tri12
- Tri14 (ANO39707.1; 371 aa, +): hypothetical protein Tri14

References: PMID 27845742, doi:10.3390/toxins8110330